Type: protein
Organism: Homo sapiens

Targets:
- [this protein] up-regulates the quantity of IMP (small molecule) by chemical modification. PMID 10338013
- [this protein] up-regulates the quantity of guanosine 5'-monophosphate(2-) (small molecule) by chemical modification. PMID 10338013
- [this protein] down-regulates the quantity of 5-phospho-α-D-ribose 1-diphosphate (small molecule) by chemical modification. PMID 10338013
- [this protein] down-regulates the quantity of guanine (small molecule) by chemical modification. PMID 10338013
- [this protein] down-regulates the quantity of hypoxanthine (small molecule) by chemical modification. PMID 10338013

Regulator: HPRT1
Identifier: P00492
Protein name: Hypoxanthine-guanine phosphoribosyltransferase